Genomic Profiling of Messenger RNAs and MicroRNAs Reveals Potential Mechanisms of TWEAK-Induced Skeletal Muscle Wasting in Mice
Genomic Profiling of Messenger RNAs and MicroRNAs Reveals Potential Mechanisms of TWEAK-Induced Skeletal Muscle Wasting in Mice. Siva K. Panguluri, et al. PLoS One. 2010;5(1):e8760. PMC2808241, F7

Notch1 signaling is major pathway down regulated by TWEAK in C2C12 myotubes. Genes represented in green boxes are those which were found to be significantly down-regulated in our microarray experiment. The genes shown without color are intermediate to the network and are not found in our microarray data. The solid lines connecting molecules here represents a direct relation and dotted lines an indirect relation. This network was obtained from IPA using differentially regulated genes by TWEAK with p-values ≤0.05 and ≥1.5-fold and was superimposed with the miRNAs (blue colored boxes) having their putative targets.

Automatic matches of the figure's words to Homo sapiens gene names (unchecked): TTN, TCAP, MFAP2, ANKRD2, LMO1, MARCKSL1, NRAP, HEY1, TP53, NOTCH3, FBXW7, PTGDS, DNER, JUN, TEAD4, NOTCH1, BIRC2, NID2, PRELP, GAA, MYH4, MYC, IVL, FLG, SFRP4, FOS, PSMD3, ENO1, PGAM2
Automatic matches of the figure's words to Mus musculus gene names (unchecked): Ttn, Tcap, Mfap2, Ankrd2, Lmo1, Marcksl1, Nrap, Hey1, Notch3, Fbxw7, Ptgds, Dner, Jun, Tead4, Notch1, Birc2, Loricrin, Nid2, Prelp, Gaa, Myh4, Myc, Ivl, Flg, Sfrp4, Fos, Psmd3, Eno1, Pgam2
